Organism: Lactobacillaceae
Source: RegPrecise 3
Regulator type: RNA regulatory element
Genomes: Leuconostoc mesenteroides subsp. mesenteroides ATCC 8293 (1 genes); Oenococcus oeni PSU-1 (1 genes); Lactobacillus johnsonii NCC 533 (1 genes); Pediococcus pentosaceus ATCC 25745 (1 genes); Lactobacillus sakei subsp. sakei 23K (1 genes); Lactobacillus delbrueckii subsp. bulgaricus ATCC BAA-365 (1 genes); Lactobacillus salivarius subsp. salivarius UCC118 (1 genes); Lactobacillus brevis ATCC 367 (1 genes); Lactobacillus reuteri JCM 1112 (1 genes)

Regulated gene orthologs, most conserved first:
- rpsO (SSU ribosomal protein S15p (S13e)): 9 of 9 genomes (LEUM_1582, OEOE_1283, LJ1006, PEPE_1146, LSA1066, LBUL_0706, LSL_0638, LVIS_1392, LAR_0625)

Regulog: S15 - Lactobacillaceae
Biological process: Ribosome biogenesis
Regulator family: RF00114
